2-vinyl-[4H]-1,3-dithin (cpd25634) in ModelSEED biochemistry

formula C6H8S2, charge 0, mass 144.0; SMILES C=CC1SC=CCS1; InChIKey XUKBDTUPIIADOP-UHFFFAOYSA-N

MetaCyc CPD-9295

Formed in:
- 4 prop-2-enethial <=> 2-vinyl-[4H]-1,3-dithin + 3-vinyl-[4H]-1,2-dithin (rxn25222)
- 2 prop-2-enethial <=> 2-vinyl-[4H]-1,3-dithin (rxn41302)